Neurotransmitter Agents
Mus musculus, Comparative Toxicogenomics Database, MeSH D018377

Effects on cell and tissue processes:
- [Nicotine results in increased modulation by symbiont of host neurotransmitter secretion] which affects the abundance of Neurotransmitter Agents, in Feces (PMID 29035044)
